Wbp2nl (MGI:MGI:1921966)
Organism: Mus musculus
Type: Gene Ontology causal activity model

Annotated activities:
- Wbp2nl acts causally upstream of or within female pronucleus assembly [PMID 17289678]